Characterised fungal biosynthetic genes: arthripenoids (FunBGCs)

Organism: Arthrinium sp

Genes, in cluster order
- atnK (AYO60884.1; 756 aa, +): FAD-dependent monooxygenase AtnK